phytochelatins biosynthesis

Organisms with evidence: Lotus japonicus, Pteris vittata, Triticum aestivum
Source: PlantCyc 17.0

Identifier: PWY-6745
Pathway class: Detoxification
Expected taxonomic range: Embryophyta
References: PMID 15918023, 19224399, 21369921

Summary:
Phytochelatins are oligomers of glutathione that function as metal chelators and are vital for heavy metal detoxification by organisms [PMID 19224399]. They are widely distributed among living organisms including fungi, algae, nematodes and higher plants. Phytochelatins are formed by the action of the enzyme phytochelatin synthase [PMID 21369921]. The enzyme mechanism has been studied in detail and it appears that the substrate is glutathione molecules with blocked thiol groups. Increase in the amount of heavy metals leads to glutathione being blocked, which in turn results in increased phytochelatin synthase activity in the cells [PMID 19067014, 19017114]. In higher plants the phytochelatins are transported to the vacuoles for the sequestering of metal ions away from proteins in the cytosol.

Steps:
1. a phytochelatin + glutathione => a phytochelatin + glycine (EC 2.3.2.15; 2.3.2.15-RXN)
   enzyme: glutathione gamma-glutamylcysteinyltransferase [Arabidopsis thaliana], encoded by AT4G39650; evidence: PMID 17316175. Note: The cDNA (GGT1) encoding γ-glutamyltransferase (syn. γ-glutamyl transpeptidase, EC 2.3.2.2) was identified in Arabidopsis thaliana and its physiological role and impact investigated by means of knock-out mutants. The protein is considered a key enzyme involved in the degradation of glutathione cleaving the γ-peptide bond between glutamate and cysteine. It has been proposed that GGT2 may be involved in the γ-glutamyl cycle and the formation of γ-glutamyl amino acids. In contrast to GGT1 GGT2 is only expressed in special tissues and is limited to the apoplastic portion of developing siliques.
   enzyme: glutathione gamma-glutamylcysteinyltransferase [Arabidopsis thaliana], encoded by AT4G29210; located in vacuole; evidence: PMID 17316176, 18768907. Note: The cDNA (GGT4) encoding γ-glutamyltransferase (syn. γ-glutamyl transpeptidase, EC 2.3.2.2) was identified and its physiological role and impact investigated in Arabidopsis thaliana. The protein is considered a key enzyme involved in the degradation of glutathione cleaving the γ-peptide bond between glutamate and cysteine. Although seemingly expressed throughout the plant it has its highest activity in roots. It has been proposed that GGT4 may contribute to xenobiotics metabolism by processing the sequestration and further metabolism of glutathione conjugates. GGT4 is specifically expressed in vacuoles which distinguished it from the apoplastic GGT1 and GGT2. Please note: This gene / enzyme was originally referred to as GGT3 in [PMID 17316176], however, the authors later called it GGT4, in keeping with the nomeclature used in [PMID 17545509, 17561001].
   enzyme: glutathione gamma-glutamylcysteinyltransferase [Arabidopsis thaliana], encoded by PCS2 (AT1G03980)
   enzyme: glutathione gamma-glutamylcysteinyltransferase [Arabidopsis thaliana], encoded by AT4G39640; evidence: PMID 17316175. Note: The cDNA (GGT1) encoding γ-glutamyltransferase (syn. γ-glutamyl transpeptidase, EC 2.3.2.2) was identified in Arabidopsis thaliana and its physiological role and impact investigated by means of knock-out mutants. The protein is considered a key enzyme involved in the degradation of glutathione cleaving the gamma-peptide bond between glutamate and cysteine. It also mitigates oxidative stress by metabolizing oxidized glutathione (GSSG) in the apoplast. GGT1 is expressed in the whole plant but strongest in leaves. It has been found in the extracellular space bound to cell wall and plasma membrane, predominantly located in vascular tissues such as the phloem.
   enzyme: glutathione gamma-glutamylcysteinyltransferase [Arabidopsis thaliana], encoded by AT5G44070. Note: Heterologous expression and in vitro analysis of the Arabidopsis phytochelatin synthase (PCS1) indicated that it has dual functions, formation of phytochelatins and degradation of glutathione-S-conjugates (GS-conjugates). The former role is the result of γ-glutamylcysteine transpeptidation onto glutathione or isoglutathiones, the catalytic role reflects transpeptidation of S-glutamylcysteinyl-adducts onto water. The catalytic conversion was shown efficiently reduced by increasing glutathione concentrations. Under comparable assay conditions, the catalytic role was two times more efficient than the phytochelatin synthesis role. Several GS-conjugates were metabolized by the Arabidopsis PCS1, including bimane-GS, benzyl-GS, nitrobenzyl-GS, and phenylbenzyl-GS.
   enzyme: glutathione gamma-glutamylcysteinyltransferase [Triticum aestivum], encoded by PCS1; evidence: PMID 10369673. Note: A cDNA clone was isolated from Tricticum aestivum tissues. The cDNA was recombinantly expressed in yeast, which dramatically increased Cd tolerance of the cells. The cDNA encodes a gene named TaPCS1 and the expressed protein was characterized for biochemical and molecular properties. The protein is a phytochelatin synthase that mediates metal detoxification.
   enzyme: glutathione gamma-glutamylcysteinyltransferase [Lotus japonicus], encoded by PCS1; evidence: PMID 16489135, 17208961. Note: A cDNA clone was isolated from Lotus japonicus tissues. The cDNA was recombinantly expressed in yeast and characterized for biochemical and molecular properties. The cDNA encoded a gene named LjPCS1 and the expressed proten was shown to be a phytochelatin synthase. In vitro assays show that lead is the best activator of LjPCS1.
   enzyme: phytochelatin synthase [Pteris vittata], encoded by PCS1; evidence: PMID 15918023. Note: A cDNA clone was isolated from Pteris vittata. The cDNA was recombinantly expressed in yeast and characterized for biochemical and molecular properties. The cDNA encoded a protein sequence that shares homology with known phytochelatin synthases with conserved N terminal sequence containing two Cys-Cys motifs and 12 single Cys. The enzyme catalyzes the conversion of glutathione into small thiolate pepetides or phytochelatins.

Genes (6): AT4G39650, AT4G29210, PCS2, AT4G39640, AT5G44070, PCS1
